ZINC2120735
organism not stated, Comparative Toxicogenomics Database, MeSH C000621025

ZINC2120735 results in decreased activity of protein:
- PDE9A (PMID 26648332)
